Pathway figure: Viruses and the Autophagy Pathway
Paper: Viruses and the Autophagy Pathway. William T. Jackson. Virology. ;479-480:450-456. PMC5917100, F1
Automatic matches of the figure's words to Homo sapiens gene names (unchecked): SQSTM1, BPIFB3, SNAP29

Caption: Autophagy is initiated when a signal is sent, through the Beclin 1 complex and other signaling complexes, to convert the cellular LC3 protein from its non-lipidated LC3-I form to phosphotidylamine-conjugated LC3-II. The newly lipidated LC3-II localizes to cup-shaped Pre-Autophagosomal Structures (PAS), and is required for the PAS to self-fuse into double-membraned autophagosomes with cytosolic contents. Autophagosomes fuse with endosomes, which provide vacuolar ATPases and promote acidification of the newly formed vesicle, termed an amphisome. Acidic amphisomes fuse with lysosomes, delivering proteases for degradation of internal contents. LC3-II is recycled to LC3-I, so it is difficult to monitor flux through the pathway using LC3 lipidation. The autophagic cargo adapter p62/SQSTM1 directly interacts with LC3, which directs its localization to PAS. LC3-I and LC3-II can be distinguished by western blot, but the recycling pathway makes it difficult to use LC3-II levels to monitor autophagy. However, lower steady state levels of p62 indicate higher levels of active autophagic degradation. Many of the known virus-encoded activators of autophagic signaling, and in some cases active autophagy, are listed, although the mechanisms of activation are poorly understood. Many other viruses induce autophagic signaling, but the specific proteins which provide the signal are unknown. Several viruses are known to inhibit either autophagic signaling, or autophagic maturation, as shown. HSV-1 US11 protein inhibits autophagic signaling through inhibition of PKR. HSV-1 ICP34.5, KSHV orf16, and MHV-68 M11 inhibit autophagosome formation by binding to the Beclin 1 autophagy signaling molecule. Influenza A, CVB3, HPIV3, and EBV induce autophagosomes, but block autophagosome maturation and autophagic degradation. Influenza M2 protein binds to LC3 to inhibit amphisome formation. The HPIV3-encoded P protein binds to SNAP29, inhibiting endosome-autophagsome fusion. In the case of CVB3, the virus requires host BPIFB3 to inhibit vesicle maturation.
